Pathway figure: Current Concepts on Pathogenic Mechanisms and Histopathology in Cutaneous Lupus Erythematosus
Paper: Current Concepts on Pathogenic Mechanisms and Histopathology in Cutaneous Lupus Erythematosus. Tanja Fetter, et al. Front Med (Lausanne). 2022;9:915828. PMC9196867, F1
Candidate Homo sapiens genes, from OCR of the figure and alias matching: PDC, MYD88, TNF, CGAS, TBK1, TRA, CXCR3
Candidate Mus musculus genes, from OCR of the figure and alias matching: Pdc, Myd88, Tnf, Cgas, Tbk1, Il1, Cxcl9, Cxcl10, Cxcl11, Cxcr3

Caption: Model of pathogenic mechanisms in cutaneous lupus erythematosus (CLE). (A) In a person with a genetic background predisposing to CLE, the exposure to provocation factors such as UV light can induce cellular stress [reactive oxygen species (ROS), DNA alterations, cytokine secretion], apoptosis, and the release of DNA components in so-called “apoptotic blebs” in keratinocytes. Normally, these “blebs” are rapidly degraded and apoptotic cells are removed by macrophages (Mph). In CLE, delayed degradation and clearance leads to secondary, more pro-inflammatory, forms of cell death such as necroptosis, which results in the release of cell debris. Dendritic cells (DC) recognize this debris as potential autoantigens and migrate to nearby lymph nodes to present it to T and B cells. Upon activation, naïve B cells develop into plasma cells to produce autoantibodies (AAB). AAB form immune complexes with nucleic acids and can induce type I IFN production in plasmacytoid dendritic cells (pDCs). T cells mature into CD4+ and CD8+ T cells, with the latter exerting cytotoxic effects against keratinocytes. (B) Nucleic acids (DNA and RNA motifs) released from dying cells can be recognized by pattern recognition receptors (PRR) as so-called damage-associated molecular patterns (DAMPs), leading to activation of both Toll-like receptor (TLR)-dependent and TLR-independent inflammatory signaling cascades. In CLE, this leads to increased expression of several cytokines, particularly type I IFN. Type I IFN is known to bind to IFN-α/β receptors on keratinocytes in an autocrine loop and mediates increased expression of proinflammatory chemokines such as CXCL10 via the JAK-STAT pathway. This leads to the recruitment of CXCR3+ cells, which induce keratinocyte cell death, release of cytokines and a chronic reactivation of innate immune pathways.
